Type: protein
Organism: Homo sapiens

Curated causal relations that act on it:
1. AAK1 (AP2-associated protein kinase 1) up-regulates [this protein] by phosphorylation at Thr144 (QEGHKLEtGAPRPPA).
  Evidence (PMID 11877461; Homo sapiens, neuron): Aak1 is enriched at presynaptic terminals, whereas in nonneuronal cells it colocalizes with clathrin and ap2 in clathrin-coated pits and at the leading edge of migrating cells. Aak1 specifically phosphorylates the mu subunit in vitro, and stage-specific assays for endocytosis show that mu phosphorylation by aak1 results in a decrease in ap2-stimulated transferrin internalization. Together, these results provide strong evidence that aak1 is the endogenous mu 2 kinase and plays a regulatory role in clathrin-mediated endocytosis.

Regulated entity: AP1M1
Identifier: Q9BXS5
Protein name: AP-1 complex subunit mu-1